Regulon: Fur regulon
Organism: Escherichia coli K-12 MG1655
Source: RegulonDB 14.5 (part 3 of 4)
Regulator type: transcription factor
Targets: 283 genes (77 activated, 193 repressed, 11 both)
Site symmetry: inverted-repeat
Sequences: binding site in capitals, flanks in lower case
The transcriptional activator FUR, for "Ferric Uptake Regulation," is capable of controlling its own synthesis and controls the transcription of genes involved in iron homeostasis and a minor sigma factor that initiates transcription of ferric citrate transport genes in response to the presence of periplasmic iron(III) dicitrate. This regulator also participates in the regulation of transcription of many other genes involved in different cellular functions, including the following: flagellum chemotaxis methionine biosynthesis acid and oxidative stresses metal ion stress resistance to cobalt and nickel [] the tricarboxylic acid cycle glycolysis and gluconeogenesis respiration porins purine metabolism 2,3-dihydroxybenzoate biosynthesis and phage DNA packaging. Based on transcriptome analysis, expression levels of a set of genes regulated by Fur change substantially in response to antibiotic treatment [] Iron homeostasis influences the evolution of ciprofloxacin resistance [] FUR is a transcriptional repressor but also can be an activator; the positive regulation of this regulator is mediated by the indirect effect of RhyB, which is an antisense small RNA FUR is a sensor of the concentration of intracellular iron, and the genetic repression occurs when the physiological inducer, iron (Fe2+), binds to FUR.
Encoded by: fur
Also called: Fur
Active forms: Fur, [2Fe-2S] cluster DNA-binding transcriptional dual regulator
Effectors that activate it: Fe2+
Effectors bound in the interactions listed: [2Fe-2S] cluster

Regulated transcription units and genes:
- phoH: phoH, ATP-binding protein PhoH
    repressor when bound to [2Fe-2S] cluster, site ttatagttaaATATAAGTAAATATATTGTTGcaataaatgc at -93.0 from the first gene; strong evidence (a person inferred or reviewed a computer inference of sequence function based on similarity to a consensus sequence.; high-throughput chip-seq evidence; high-throughput rna-seq evidence). PMID 37240425
- sdiA: sdiA, DNA-binding transcriptional dual regulator SdiA
    activator when bound to [2Fe-2S] cluster, site agcctgataaAACTGCTTAACAAATCAGCataactcatt at -158.0 from the first gene; strong evidence (a person inferred or reviewed a computer inference of sequence function based on similarity to a consensus sequence.; high-throughput chip-seq evidence; high-throughput rna-seq evidence). PMID 37240425
- sseB: sseB, protein SseB
    activator when bound to [2Fe-2S] cluster, site ataccggaagCGCGGCGTATCCGGCAGGCgcgagcacgg at -316.0 from the first gene; strong evidence (a person inferred or reviewed a computer inference of sequence function based on similarity to a consensus sequence.; high-throughput chip-seq evidence; high-throughput rna-seq evidence; chip-seq evidence used in manual assertion). PMID 37240425, 26670385
- sulA: sulA, cell division inhibitor SulA
    repressor when bound to [2Fe-2S] cluster, site aaatcataacATAAAAGAATGATTCACATTAacggatccgt at -185.0 from the first gene; strong evidence (a person inferred or reviewed a computer inference of sequence function based on similarity to a consensus sequence.; high-throughput chip-seq evidence; high-throughput rna-seq evidence). PMID 37240425
- ycgR: ycgR, flagellar brake protein YcgR
    activator when bound to [2Fe-2S] cluster, site ggcgtatgtcGGCTGATTTAAGAACAACAtgtaaaaaat at -97.0 from the first gene; strong evidence (a person inferred or reviewed a computer inference of sequence function based on similarity to a consensus sequence.; high-throughput chip-seq evidence; high-throughput rna-seq evidence). PMID 37240425
- leuD: leuD, 3-isopropylmalate dehydratase subunit LeuD
    repressor when bound to [2Fe-2S] cluster; weak evidence (chip-seq evidence used in manual assertion; electrophoretic mobility shift assay with purified protein evidence; high-throughput rna-seq evidence). PMID 37240425
- dinB: dinB, DNA polymerase IV
    repressor when bound to [2Fe-2S] cluster; weak evidence (chip-seq evidence used in manual assertion; electrophoretic mobility shift assay with purified protein evidence; high-throughput rna-seq evidence). PMID 37240425
- tsx: tsx, nucleoside-specific channel-forming protein Tsx
    activator when bound to [2Fe-2S] cluster, site atccacgacaTTCAACCTGTTATGCAGTAaacgtatttc at -309.0 from the first gene; strong evidence (a person inferred or reviewed a computer inference of sequence function based on similarity to a consensus sequence.; chip-seq evidence used in manual assertion; high-throughput rna-seq evidence). PMID 37240425
- fepA: fepA, ferric enterobactin outer membrane transporter
    repressor when bound to [2Fe-2S] cluster, site ttgataatatTATTGATAACTATTTGCATTTgcaatagcgt at -172.0 from the first gene; confirmed evidence (a person inferred or reviewed a computer inference of sequence function based on similarity to a consensus sequence.; binding of purified proteins; chip-exo evidence used in manual assertion; high-throughput chip-exo evidence; chip-seq evidence used in manual assertion; high-throughput rna-seq evidence). PMID 25222563, 37240425, 26670385, 10411720, 15659676, 17921503, 37026477
- entD: entD, phosphopantetheinyl transferase EntD
    repressor when bound to [2Fe-2S] cluster; weak evidence (chip-seq evidence used in manual assertion; high-throughput rna-seq evidence). PMID 37240425
- entB: entB, enterobactin synthase component B
    repressor when bound to [2Fe-2S] cluster; weak evidence (chip-seq evidence used in manual assertion; high-throughput rna-seq evidence). PMID 37240425
- entH: entH, proofreading thioesterase in enterobactin biosynthesis
    repressor when bound to [2Fe-2S] cluster; weak evidence (chip-seq evidence used in manual assertion; high-throughput rna-seq evidence). PMID 37240425
- sdhA: sdhA, succinate:quinone oxidoreductase, FAD binding protein
    activator when bound to [2Fe-2S] cluster, site cggtttcttcGCCTCTGCGTTCACCAAAGtgttcaccct at -182.0 from the first gene; strong evidence (a person inferred or reviewed a computer inference of sequence function based on similarity to a consensus sequence.; chip-seq evidence used in manual assertion; high-throughput rna-seq evidence). PMID 37240425
- sdhB: sdhB, succinate:quinone oxidoreductase, [Fe-S] cluster binding protein
    activator when bound to [2Fe-2S] cluster, site gaactggataACCTGATGGAAACGGCGTAtgcaacggct at -221.0 from the first gene; strong evidence (a person inferred or reviewed a computer inference of sequence function based on similarity to a consensus sequence.; chip-seq evidence used in manual assertion; high-throughput rna-seq evidence). PMID 37240425
- punC: punC, purine nucleoside transporter PunC
    repressor when bound to [2Fe-2S] cluster; weak evidence (chip-seq evidence used in manual assertion; high-throughput rna-seq evidence). PMID 37240425
- moaA: moaA, GTP 3',8'-cyclase
    repressor when bound to [2Fe-2S] cluster, site gtatatcaaaGTAAAACCGCCATTTTCCCTtattctgtag at -238.0 from the first gene; strong evidence (a person inferred or reviewed a computer inference of sequence function based on similarity to a consensus sequence.; chip-seq evidence used in manual assertion; electrophoretic mobility shift assay with purified protein evidence; high-throughput rna-seq evidence). PMID 37240425, 26670385
- ybiX: ybiX, PKHD-type hydroxylase YbiX
    repressor when bound to [2Fe-2S] cluster, site tcgcctcaatCAACAAGAGCGGCTACCGTTAtcacccgggc at -104.0 from the first gene; strong evidence (a person inferred or reviewed a computer inference of sequence function based on similarity to a consensus sequence.; chip-seq evidence used in manual assertion; high-throughput rna-seq evidence). PMID 37240425
- mcbA: mcbA, DUF1471 domain-containing protein McbA
    effect not stated, site cagggtaaatATCTGGCTGCGTTTATCATTCcccaaaacct at -210.0 from the first gene; strong evidence (a person inferred or reviewed a computer inference of sequence function based on similarity to a consensus sequence.; chip-seq evidence used in manual assertion; high-throughput rna-seq evidence). PMID 37240425
- mntS: mntS, small protein MntS
    activator when bound to [2Fe-2S] cluster, site tcatttcgtgCGCACATTGTAAACCAGAGttgcgaaggt at -129.0 from the first gene; strong evidence (a person inferred or reviewed a computer inference of sequence function based on similarity to a consensus sequence.; chip-seq evidence used in manual assertion; high-throughput rna-seq evidence). PMID 37240425
- rimK: rimK, ribosomal protein S6 modification protein
    repressor when bound to [2Fe-2S] cluster, site ccattttggtGCATGAAAACAGCTATCAACCgctggataaa at -246.0 from the first gene; weak evidence (chip-seq evidence used in manual assertion; electrophoretic mobility shift assay with purified protein evidence; high-throughput rna-seq evidence). PMID 37240425, 26670385
- serS: serS, serine—tRNA ligase
    activator when bound to [2Fe-2S] cluster, site agctcgcctgGCTGGCTGAACAGGATCAAaatagcccca at -127.0 from the first gene; strong evidence (a person inferred or reviewed a computer inference of sequence function based on similarity to a consensus sequence.; chip-seq evidence used in manual assertion; high-throughput rna-seq evidence). PMID 37240425
- yciI: yciI, protein YciI
    repressor when bound to [2Fe-2S] cluster, site tctcgattttAAATGCAAATAGCAATCATATtcaataaggc at -170.0 from the first gene; confirmed evidence (a person inferred or reviewed a computer inference of sequence function based on similarity to a consensus sequence.; binding of purified proteins; chip-exo evidence used in manual assertion; high-throughput chip-seq evidence; binding of cellular extracts; high-throughput rna-seq evidence; chip-seq evidence used in manual assertion). PMID 37240425, 26670385, 10411720, 17921503, 25222563, 8022270
- dmsB: dmsB, dimethyl sulfoxide reductase subunit B
    activator when bound to [2Fe-2S] cluster, site acaaaccttgTTCAGGTTGAAAAGGTGTAaggagtaacc at -21.0 from the first gene; strong evidence (a person inferred or reviewed a computer inference of sequence function based on similarity to a consensus sequence.; chip-seq evidence used in manual assertion; high-throughput rna-seq evidence). PMID 37240425
- ydcF: ydcF, DUF218 domain-containing protein YdcF
    repressor when bound to [2Fe-2S] cluster, site gcaagatgaaTAATGTTTATCTACAGCATTTccttaaaaga at -134.0 from the first gene; strong evidence (a person inferred or reviewed a computer inference of sequence function based on similarity to a consensus sequence.; high-throughput chip-seq evidence; high-throughput rna-seq evidence). PMID 37240425
- yddA: yddA, ABC transporter family protein YddA
    repressor when bound to [2Fe-2S] cluster, site aaatggagaaTAATTAATAACGCTCTCTTTTaactccattc at -287.0 from the first gene; strong evidence (a person inferred or reviewed a computer inference of sequence function based on similarity to a consensus sequence.; high-throughput chip-seq evidence; high-throughput rna-seq evidence). PMID 25222563, 37240425
- yddB: yddB, putative TonB-dependent receptor YddB
    repressor when bound to [2Fe-2S] cluster, site ttccagcggcGAAAAACAACGTATCGCCCTGgcacgattaa at -243.0 from the first gene; strong evidence (a person inferred or reviewed a computer inference of sequence function based on similarity to a consensus sequence.; high-throughput chip-seq evidence; high-throughput rna-seq evidence). PMID 25222563, 37240425
- ydeN: ydeN, putative sulfatase YdeN
    repressor, site tttgtcagtaAAATGCAATAATTTATTAAATatcaataaat at -204.0 from the first gene; strong evidence (a person inferred or reviewed a computer inference of sequence function based on similarity to a consensus sequence.; high-throughput chip-seq evidence; high-throughput rna-seq evidence). PMID 37240425
- nfeR: nfeR, DNA-binding transcriptional repressor NfeR
    repressor when bound to [2Fe-2S] cluster, site agtccacgttTAAAAATCATTTTTACACTTGcaagaacgct at -70.0 from the first gene; strong evidence (a person inferred or reviewed a computer inference of sequence function based on similarity to a consensus sequence.; high-throughput chip-seq evidence; high-throughput rna-seq evidence). PMID 37240425
- yrbL: yrbL, protein kinase-like domain-containing protein YrbL
    repressor when bound to [2Fe-2S] cluster, site agaaaatcacGTACTGAAATCGTTCTCAATCaacgtcattt at -145.0 from the first gene; strong evidence (a person inferred or reviewed a computer inference of sequence function based on similarity to a consensus sequence.; high-throughput chip-seq evidence; high-throughput rna-seq evidence; chip-seq evidence used in manual assertion). PMID 37240425, 26670385
- adk: adk, adenylate kinase
    activator when bound to [2Fe-2S] cluster; weak evidence (a person inferred or reviewed a computer inference of sequence function based on similarity to a consensus sequence.; high-throughput rna-seq evidence). PMID 25222563
- grxB: grxB, reduced glutaredoxin 2
    repressor when bound to [2Fe-2S] cluster; weak evidence (high-throughput chip-seq evidence; high-throughput rna-seq evidence). PMID 37240425
- yghW: yghW, DUF2623 domain-containing protein YghW
    activator when bound to [2Fe-2S] cluster; weak evidence (high-throughput chip-seq evidence; high-throughput rna-seq evidence). PMID 37240425
- flgL: flgL, flagellar hook-filament junction protein 3
    activator when bound to [2Fe-2S] cluster, site tacggaaatcTGCAACGTTTTCAGCAGTAttacctggcg at -91.0 from the first gene; strong evidence (a person inferred or reviewed a computer inference of sequence function based on similarity to a consensus sequence.; high-throughput chip-seq evidence; high-throughput rna-seq evidence). PMID 37240425
- yghF: yghF, putative type II secretion system C-type protein YghF
    activator when bound to [2Fe-2S] cluster, site aatgccagttTACTGGCGAAAAAACAGGCgcaaaatatc at -319.0 from the first gene; strong evidence (a person inferred or reviewed a computer inference of sequence function based on similarity to a consensus sequence.; high-throughput chip-seq evidence; high-throughput rna-seq evidence). PMID 37240425
- ynfD: ynfD, DUF1161 domain-containing protein YnfD
    repressor when bound to [2Fe-2S] cluster; weak evidence (chip-exo evidence used in manual assertion; high-throughput rna-seq evidence). PMID 25222563
- nrdHIEF: nrdH, glutaredoxin-like protein NrdH; nrdI, dimanganese-tyrosyl radical cofactor maintenance flavodoxin NrdI; nrdE, ribonucleoside-diphosphate reductase 2 subunit α; nrdF, ribonucleoside-diphosphate reductase 2 subunit β
    repressor when bound to [2Fe-2S] cluster, site tttaaacggaAATACGAATCATGCGCATTACtatttacact at 0.0 from the first gene; weak evidence (chip-exo evidence used in manual assertion; high-throughput rna-seq evidence; chip-seq evidence used in manual assertion). PMID 25222563, 26670385
- uxuAB: uxuA, D-mannonate dehydratase; uxuB, D-mannonate oxidoreductase
    activator when bound to [2Fe-2S] cluster, site cagcaacaacCATGAGAGTGAAATTCTTGtgatgtggtt at -191.0 from the first gene; weak evidence (chip-exo evidence used in manual assertion; high-throughput rna-seq evidence). PMID 25222563
- yjiT: yjiT, putative uncharacterized protein YjiT
    repressor when bound to [2Fe-2S] cluster, site actttttgatTGTTTGAGATTTATTTTCATTtgaaattata at -213.0 from the first gene; weak evidence (chip-exo evidence used in manual assertion; high-throughput rna-seq evidence; chip-seq evidence used in manual assertion). PMID 25222563, 26670385
    repressor when bound to [2Fe-2S] cluster, site tgattgtttgAGATTTATTTTCATTTGAAATtataaaatca at -207.0 from the first gene; weak evidence (chip-exo evidence used in manual assertion; high-throughput rna-seq evidence; chip-seq evidence used in manual assertion). PMID 25222563, 26670385
- acnA: acnA, aconitate hydratase 1
    activator, site agccgaaacaATAATTATCATCATTCTTATTacccattttt at -366.0 from the first gene; weak evidence (chip-exo evidence used in manual assertion; high-throughput rna-seq evidence; chip-seq evidence used in manual assertion). PMID 25222563, 26670385
- ycgZ: ycgZ, putative two-component system connector protein YcgZ
    effect not stated, site taacacattgTTTTATATGCATTAGcactaattgc at -113.0 from the first gene; weak evidence (chip-exo evidence used in manual assertion; high-throughput rna-seq evidence). PMID 25222563
- efeU: efeU, inactive ferrous iron permease EfeU
    repressor when bound to [2Fe-2S] cluster, site tttctttgccGTAATGATAATCGCTATCACTgcgatttact at -67.0 from the first gene; weak evidence (chip-exo evidence used in manual assertion; high-throughput rna-seq evidence; chip-seq evidence used in manual assertion). PMID 25222563, 26670385
- yoeA: yoeA, CP4-44 prophage; TonB-dependent receptor plug domain-containing protein YoeA
    repressor when bound to [2Fe-2S] cluster; weak evidence (chip-exo evidence used in manual assertion; high-throughput rna-seq evidence). PMID 25222563
- metH (promoter metHp1, sigma70): metH, cobalamin-dependent methionine synthase
    repressor when bound to [2Fe-2S] cluster, site ttttctgtatCGTGGAAATCATTTTCATTtttattgtta at -124.0 from the transcription start; weak evidence (automated inference based on similarity to consensus sequences). PMID 8107138
- ompF (promoter ompFp, sigma70): ompF, outer membrane porin F
    activator when bound to [2Fe-2S] cluster; weak evidence (gene expression analysis). PMID 15659676
- fhuACDB (promoter fhuAp, sigma70): fhuA, ferrichrome outer membrane transporter/phage receptor; fhuC, Fe(3+) hydroxamate ABC transporter ATP binding subunit; fhuD, Fe(3+) hydroxamate ABC transporter periplasmic binding protein; fhuB, Fe(3+) hydroxamate ABC transporter membrane subunit
    repressor when bound to [2Fe-2S] cluster, site cttatctttaTAATAATCATTCTCGtttacgttat at -3.0 from the transcription start; confirmed evidence (a person inferred or reviewed a computer inference of sequence function based on similarity to a consensus sequence.; binding of purified proteins; high-throughput chip-exo evidence; chip-seq evidence used in manual assertion; gene expression analysis; high-throughput rna-seq evidence). PMID 17921503, 3079747, 32576675, 37026477, 37240425, 7026976, 26670385
- cirA (promoter cirAp2, sigma70): cirA, ferric catecholate outer membrane transporter CirA
    repressor when bound to [2Fe-2S] cluster, site ataattgttaTCGTTTGCATTATCGttacgccgca at -4.0 from the transcription start; strong evidence (automated inference based on similarity to consensus sequences; chip-exo evidence used in manual assertion; high-throughput chip-exo evidence; gene expression analysis; high-throughput rna-seq evidence; chip-seq evidence used in manual assertion). PMID 11101675, 17526711, 37026477, 26670385, 10411720, 25222563
    repressor when bound to [2Fe-2S] cluster, site aatttaacatTTGGATTGATAATTGttatcgtttg at -22.0 from the transcription start; confirmed evidence (author statement; a person inferred or reviewed a computer inference of sequence function based on similarity to a consensus sequence.; binding of purified proteins; chip-exo evidence used in manual assertion; high-throughput chip-exo evidence; gene expression analysis; high-throughput rna-seq evidence; chip-seq evidence used in manual assertion). PMID 11101675, 17526711, 2644221, 37026477, 26670385, 17921503, 25222563
    repressor when bound to [2Fe-2S] cluster, site acatttggatTGATAATTGTTATCGtttgcattat at -16.0 from the transcription start; confirmed evidence (a person inferred or reviewed a computer inference of sequence function based on similarity to a consensus sequence.; binding of purified proteins; chip-exo evidence used in manual assertion; high-throughput chip-exo evidence; high-throughput chip-seq evidence; gene expression analysis; high-throughput rna-seq evidence; chip-seq evidence used in manual assertion). PMID 11101675, 17526711, 2644221, 37026477, 37240425, 26670385, 17921503, 25222563
- cirA (promoter cirAp1, sigma70): cirA, ferric catecholate outer membrane transporter CirA
    repressor when bound to [2Fe-2S] cluster, site ataattgttaTCGTTTGCATTATCGttacgccgca at -17.0 from the transcription start; strong evidence (automated inference based on similarity to consensus sequences; chip-exo evidence used in manual assertion; high-throughput chip-exo evidence; gene expression analysis; high-throughput rna-seq evidence; chip-seq evidence used in manual assertion). PMID 11101675, 17526711, 25222563, 37026477, 26670385, 10411720
    repressor when bound to [2Fe-2S] cluster, site aatttaacatTTGGATTGATAATTGttatcgtttg at -35.0 from the transcription start; confirmed evidence (author statement; a person inferred or reviewed a computer inference of sequence function based on similarity to a consensus sequence.; binding of purified proteins; chip-exo evidence used in manual assertion; high-throughput chip-exo evidence; gene expression analysis; high-throughput rna-seq evidence; chip-seq evidence used in manual assertion). PMID 11101675, 17526711, 17921503, 25222563, 2644221, 37026477, 26670385
    repressor when bound to [2Fe-2S] cluster, site acatttggatTGATAATTGTTATCGtttgcattat at -29.0 from the transcription start; confirmed evidence (a person inferred or reviewed a computer inference of sequence function based on similarity to a consensus sequence.; binding of purified proteins; chip-exo evidence used in manual assertion; high-throughput chip-exo evidence; high-throughput chip-seq evidence; gene expression analysis; high-throughput rna-seq evidence; chip-seq evidence used in manual assertion). PMID 11101675, 17526711, 17921503, 25222563, 2644221, 37026477, 37240425, 26670385
    repressor when bound to [2Fe-2S] cluster, site ggattgataaTTGTTATCGTTTGCAttatcgttac at -23.0 from the transcription start; strong evidence (a person inferred or reviewed a computer inference of sequence function based on similarity to a consensus sequence.; binding of cellular extracts; chip-exo evidence used in manual assertion; high-throughput chip-exo evidence; high-throughput rna-seq evidence; chip-seq evidence used in manual assertion). PMID 17921503, 25222563, 37026477, 26670385
- fur (promoter furpb, sigma70): fur, DNA-binding transcriptional dual regulator Fur
    repressor when bound to [2Fe-2S] cluster, site ggcgtggcaaTTCTATAATGATACGCATTatctcaagag at 1.0 from the transcription start; strong evidence (a person inferred or reviewed a computer inference of sequence function based on similarity to a consensus sequence.; binding of purified proteins). PMID 10411720, 17921503, 2836193
    repressor when bound to [2Fe-2S] cluster, site gcaattctatAATGATACGCATTATCTCAagagcaaatt at 7.0 from the transcription start; strong evidence (a person inferred or reviewed a computer inference of sequence function based on similarity to a consensus sequence.; binding of purified proteins). PMID 17921503
- fecABCDE (promoter fecAp, sigma19): fecA, ferric citrate outer membrane transporter; fecB, ferric citrate ABC transporter periplasmic binding protein; fecC, ferric citrate ABC transporter membrane subunit FecC; fecD, ferric citrate ABC transporter membrane subunit FecD; fecE, ferric citrate ABC transporter ATP binding subunit
    repressor when bound to [2Fe-2S] cluster, site accactgtaaGGAAAATAATTCTTAtttcgattgt at -29.0 from the transcription start; confirmed evidence (automated inference based on similarity to consensus sequences; binding of purified proteins; chip-exo evidence used in manual assertion; a person inferred or reviewed a computer inference of sequence function based on similarity to a consensus sequence.; high-throughput chip-exo evidence; chip-seq evidence used in manual assertion; high-throughput rna-seq evidence; gene expression analysis). PMID 17921503, 25222563, 32576675, 32813023, 37026477, 37240425, 26670385, 10411720
    repressor when bound to [2Fe-2S] cluster, site ccactgtaagGAAAATAATTCTTATTTCGattgtccttt at -26.0 from the transcription start; confirmed evidence (a person inferred or reviewed a computer inference of sequence function based on similarity to a consensus sequence.; automated inference based on similarity to consensus sequences; chip-exo evidence used in manual assertion; chip-seq evidence used in manual assertion; binding of purified proteins; gene expression analysis; high-throughput rna-seq evidence). PMID 15659676, 25222563, 32576675, 32813023, 37026477, 37240425, 9575233, 26670385, 10411720
    repressor when bound to [2Fe-2S] cluster, site ctgtaaggaaAATAATTCTTATTTCGATTgtccttttta at -23.0 from the transcription start; confirmed evidence (a person inferred or reviewed a computer inference of sequence function based on similarity to a consensus sequence.; binding of purified proteins; chip-exo evidence used in manual assertion; chip-seq evidence used in manual assertion; high-throughput rna-seq evidence; gene expression analysis). PMID 17921503, 25222563, 32576675, 32813023, 37026477, 37240425, 26670385
- fepB (promoter fepBp, sigma70): fepB, ferric enterobactin ABC transporter periplasmic binding protein
    repressor when bound to [2Fe-2S] cluster, site ttgtggttacAATGAAAATGAGAAGCATTattgatggat at -7.0 from the transcription start; confirmed evidence (automated inference based on similarity to consensus sequences; a person inferred or reviewed a computer inference of sequence function based on similarity to a consensus sequence.; binding of purified proteins; site mutation; chip-exo evidence used in manual assertion; high-throughput chip-exo evidence; gene expression analysis; high-throughput rna-seq evidence; chip-seq evidence used in manual assertion). PMID 10411720, 11101675, 17921503, 2139473, 25222563, 37026477, 37240425, 26670385
    repressor when bound to [2Fe-2S] cluster, site acaatgaaaaTGAGAAGCATTATTGatggattcgc at -1.0 from the transcription start; confirmed evidence (automated inference based on similarity to consensus sequences; a person inferred or reviewed a computer inference of sequence function based on similarity to a consensus sequence.; binding of purified proteins; chip-exo evidence used in manual assertion; high-throughput chip-exo evidence; chip-seq evidence used in manual assertion; gene expression analysis; high-throughput rna-seq evidence). PMID 10411720, 11101675, 17921503, 2139473, 25222563, 37026477, 37240425, 26670385
    repressor when bound to [2Fe-2S] cluster, site atctggttgtGGTTACAATGAAAATGAGAagcattattg at -13.0 from the transcription start; confirmed evidence (a person inferred or reviewed a computer inference of sequence function based on similarity to a consensus sequence.; binding of purified proteins; chip-exo evidence used in manual assertion; high-throughput chip-exo evidence; high-throughput rna-seq evidence; chip-seq evidence used in manual assertion). PMID 2139473, 25222563, 37026477, 37240425, 26670385
- fepDGC (promoter fepDp1, sigma70): fepD, ferric enterobactin ABC transporter membrane subunit FebD; fepG, ferric enterobactin ABC transporter membrane subunit FepG; fepC, ferric enterobactin ABC transporter ATP binding subunit
    repressor when bound to [2Fe-2S] cluster, site taagatcgatAACGATAATTAATTTCATTatcatggaag at 21.0 from the transcription start; confirmed evidence (a person inferred or reviewed a computer inference of sequence function based on similarity to a consensus sequence.; binding of purified proteins; chip-exo evidence used in manual assertion; chip-seq evidence used in manual assertion; gene expression analysis; high-throughput rna-seq evidence). PMID 11222606, 17921503, 25222563, 37026477, 37240425, 26670385, 12367523, 1787794
    repressor when bound to [2Fe-2S] cluster, site cgataacgatAATTAATTTCATTATCATGgaagttcgta at 27.0 from the transcription start; confirmed evidence (a person inferred or reviewed a computer inference of sequence function based on similarity to a consensus sequence.; binding of purified proteins; chip-exo evidence used in manual assertion; high-throughput rna-seq evidence; chip-seq evidence used in manual assertion). PMID 17921503, 25222563, 37026477, 37240425, 26670385
    repressor when bound to [2Fe-2S] cluster, site caaataagatCGATAACGATAATTAatttcattat at 15.0 from the transcription start; confirmed evidence (a person inferred or reviewed a computer inference of sequence function based on similarity to a consensus sequence.; binding of purified proteins; chip-exo evidence used in manual assertion; high-throughput chip-exo evidence; high-throughput rna-seq evidence; chip-seq evidence used in manual assertion). PMID 17921503, 25222563, 37026477, 37240425, 26670385
    repressor when bound to [2Fe-2S] cluster, site aacatatccaAATAAGATCGATAACGATAattaatttca at 9.0 from the transcription start; confirmed evidence (a person inferred or reviewed a computer inference of sequence function based on similarity to a consensus sequence.; binding of purified proteins; chip-exo evidence used in manual assertion; high-throughput rna-seq evidence; chip-seq evidence used in manual assertion). PMID 17921503, 25222563, 37026477, 37240425, 26670385
- entCEBA-ybdB (promoter entCp, sigma70): entC, isochorismate synthase EntC; entE, 2,3-dihydroxybenzoate-AMP ligase; entB, enterobactin synthase component B; entA, 2,3-dihydro-2,3-dihydroxybenzoate dehydrogenase; entH, proofreading thioesterase in enterobactin biosynthesis
    repressor when bound to [2Fe-2S] cluster, site taaatgataaTCATTATTAAAGCCTttatcatttt at 25.0 from the transcription start; confirmed evidence (a person inferred or reviewed a computer inference of sequence function based on similarity to a consensus sequence.; binding of purified proteins; high-throughput chip-exo evidence; high-throughput rna-seq evidence; chip-seq evidence used in manual assertion). PMID 2139473, 37026477, 37240425, 26670385, 10411720
    repressor when bound to [2Fe-2S] cluster, site aaaatataaaTGATAATCATTATTAaagcctttat at 19.0 from the transcription start; confirmed evidence (author statement; a person inferred or reviewed a computer inference of sequence function based on similarity to a consensus sequence.; binding of purified proteins; chip-exo evidence used in manual assertion; high-throughput chip-exo evidence; chip-seq evidence used in manual assertion; high-throughput rna-seq evidence). PMID 17921503, 2139473, 37026477, 37240425, 26670385, 10411720, 25222563
    repressor when bound to [2Fe-2S] cluster, site cgaccgaaaaTATAAATGATAATCAttattaaagc at 13.0 from the transcription start; confirmed evidence (author statement; a person inferred or reviewed a computer inference of sequence function based on similarity to a consensus sequence.; automated inference based on similarity to consensus sequences; binding of purified proteins; chip-exo evidence used in manual assertion; high-throughput chip-exo evidence; chip-seq evidence used in manual assertion; gene expression analysis; high-throughput rna-seq evidence). PMID 15659676, 17921503, 2139473, 25222563, 37026477, 37240425, 26670385, 10411720
    repressor when bound to [2Fe-2S] cluster, site cgaatccatcAATAATGCTTCTCATTTTCattgtaacca at -100.0 from the transcription start; strong evidence (automated inference based on similarity to consensus sequences; chip-exo evidence used in manual assertion; gene expression analysis; high-throughput rna-seq evidence; chip-seq evidence used in manual assertion). PMID 15659676, 25222563, 37026477, 37240425, 26670385, 2139473, 2536681
    repressor when bound to [2Fe-2S] cluster, site ttgtggaggaTGATATGGATACGTCactggctgag at 58.0 from the transcription start; strong evidence (binding of purified proteins; chip-exo evidence used in manual assertion; high-throughput rna-seq evidence). PMID 2139473, 25222563, 37026477, 37240425
    repressor when bound to [2Fe-2S] cluster, site ccgaaaatatAAATGATAATCATTAttaaagcctt at 16.0 from the transcription start; confirmed evidence (a person inferred or reviewed a computer inference of sequence function based on similarity to a consensus sequence.; binding of purified proteins; chip-exo evidence used in manual assertion; high-throughput chip-exo evidence; chip-seq evidence used in manual assertion; high-throughput rna-seq evidence). PMID 17921503, 25222563, 37026477, 37240425, 26670385
    repressor when bound to [2Fe-2S] cluster, site ataatcattaTTAAAGCCTTTATCAttttgtggag at 31.0 from the transcription start; confirmed evidence (a person inferred or reviewed a computer inference of sequence function based on similarity to a consensus sequence.; binding of purified proteins; chip-exo evidence used in manual assertion; high-throughput chip-exo evidence; high-throughput rna-seq evidence; chip-seq evidence used in manual assertion). PMID 17921503, 25222563, 37026477, 37240425, 26670385
